SynGO synapse annotation of Rab8a
Organism: Rattus norvegicus
Type: Gene Ontology causal activity model
Rationale: Fig.1: "Rab8 and Rab11 are strictly required for LTP." Overexpression of Rab11dn prevents induction of LTP but does not alter basal synaptic transmission. Fig.2: "Rab8 and Rab11 mediate separate anatomical steps in the synaptic delivery of AMPA receptors" Note: The endosomal element of the annotation was based on author intent; Rab11 is a marker protein of the early endosomal compartment and is a well known regulator of endosomal trafficking. The Rab8 protein is postulated to act in a transport step after Rab11 (early endosome). As such the Rab8 function is also part of the endosome-to-plasma membrane transport pathway: "Specifically, these data suggest that GluR1 is sequentially transported through Rab11-driven endosomes for its regulated translocation from dendrites into spines and then through Rab8-driven compartments for its functional insertion into synaptic membranes.". Experimental description: - Slice cultures: species not stated - Species of overexpressed DN Rab forms are not mentioned in this paper. Authors were contacted ( Jose A. Esteban [[e-mail address]].. 14/12/2017)Author answered: "Dear Pim, Sure. Here you have the information: - Rab4dn: rat - Rab5dn: human - Rab8dn: rat - Rab11dn: rat Best, Jose"

Annotated activities:
1. activity of Rab8a [PMID 18045925]
   part of: neurotransmitter receptor transport, endosome to postsynaptic membrane (occurs in glutamatergic synapse (part of hippocampal formation)) [PMID 18045925]

Gene products: Rab8a